Kinetic measurements of one enzymatic reaction
Enterococcus faecalis: NADH peroxidase (EC 1.11.1.1), npr (P37062). Source: Quinone reductase reaction catalyzed by Streptococcus faecalis NADH peroxidase (PMID 7756294).
  - forward direction; rate law Michaelis-Menten; pH 7.5, 25 °C; kcat 3.4 ± 0.8 s^-1, kcat/Km(5-Hydroxy-1,4-naphthoquinone) 3.4e+05 ± 9e+04 M^-1 s^-1, Km(5-Hydroxy-1,4-naphthoquinone) 1e-05 ± 4e-06 M
Mycobacterium tuberculosis: NAD(P)H dehydrogenase (quinone) (EC 1.6.5.2), lpdA (P9WHH7). Source: Characterization of a new member of the flavoprotein disulfide reductase family of enzymes from Mycobacterium tuberculosis (PMID 15456792).
  - forward direction; cofactor FAD; rate law Ping Pong; recombinant; pH 7.5, 25 °C; Km(NADH) 2.8e-05 ± 2e-06 M, kcat/Km(NADH) 9.1e+04 ± 7000 M^-1 s^-1, kcat 2.5 ± 0.1 s^-1, kcat/Km(5-Hydroxy-1,4-naphthoquinone) 4.5e+05 ± 5e+04 M^-1 s^-1, Km(5-Hydroxy-1,4-naphthoquinone) 5.5e-06 ± 6e-07 M

Reaction: NADH + H+ + 5-Hydroxy-1,4-naphthoquinone <-> NAD+ + 1,4,5-Naphthalenetriol (SABIO-RK)